iECH74115_1262: Cell Envelope Biosynthesis
Organism: Escherichia coli O157:H7 str. EC4115
132 reactions and 48 genes.

reaction | equation | compartment | EC | gene rule | PMID
3-oxoacyl-[acyl-carrier-protein] reductase (n-C4:0) | Acetoacetyl-ACP + H+ + NADPH ⇌ (3R)-3-Hydroxyacyl-[acyl-carrier protein] + NADP+ | cytosol | 1.1.1.100 | fabG [ECH74115_1472] | -
3-hydroxyacyl-[acyl-carrier-protein] dehydratase (n-C4:0) | (3R)-3-Hydroxyacyl-[acyl-carrier protein] → But-2-enoyl-[acyl-carrier protein] + H2O | cytosol | 4.2.1.58 | fabA [ECH74115_1118] or fabZ [ECH74115_0190] | -
Enoyl-[acyl-carrier-protein] reductase (NADH) (n-C4:0) | But-2-enoyl-[acyl-carrier protein] + H+ + NADH → Butyryl-ACP (n-C4:0ACP) + NAD+ | cytosol | 2.3.1.- | fabI [ECH74115_1925] | -
3-oxoacyl-[acyl-carrier-protein] synthase (n-C6:0) | Butyryl-ACP (n-C4:0ACP) + H+ + Malonyl-[acyl-carrier protein] → 3-Oxohexanoyl-[acyl-carrier protein] + Acyl carrier protein + CO2 | cytosol | 2.3.1.86 | fabF [ECH74115_1474] or fabB [ECH74115_3464] | -
3-oxoacyl-[acyl-carrier-protein] reductase (n-C6:0) | 3-Oxohexanoyl-[acyl-carrier protein] + H+ + NADPH ⇌ (R)-3-Hydroxyhexanoyl-[acyl-carrier protein] + NADP+ | cytosol | 2.3.1.86, 2.3.1.-, 2.3.1.85, 1.1.1.100 | fabG [ECH74115_1472] | -
3-hydroxyacyl-[acyl-carrier-protein] dehydratase (n-C6:0) | (R)-3-Hydroxyhexanoyl-[acyl-carrier protein] → H2O + Trans-Hex-2-enoyl-[acyl-carrier protein] | cytosol | 2.3.1.85, 4.2.1.58, 2.3.1.86, 4.2.1.59, 2.3.1.- | fabA [ECH74115_1118] or fabZ [ECH74115_0190] | -
Enoyl-[acyl-carrier-protein] reductase (NADH) (n-C6:0) | H+ + NADH + Trans-Hex-2-enoyl-[acyl-carrier protein] → Hexanoyl-ACP (n-C6:0ACP) + NAD+ | cytosol | 2.3.1.- | fabI [ECH74115_1925] | -
3-oxoacyl-[acyl-carrier-protein] synthase (n-C8:0) | H+ + Hexanoyl-ACP (n-C6:0ACP) + Malonyl-[acyl-carrier protein] → 3-Oxooctanoyl-[acyl-carrier protein] + Acyl carrier protein + CO2 | cytosol | 2.3.1.86 | fabB [ECH74115_3464] or fabF [ECH74115_1474] | -
3-oxoacyl-[acyl-carrier-protein] reductase (n-C8:0) | 3-Oxooctanoyl-[acyl-carrier protein] + H+ + NADPH ⇌ (R)-3-Hydroxyoctanoyl-[acyl-carrier protein] + NADP+ | cytosol | 2.3.1.86, 2.3.1.-, 2.3.1.85, 1.1.1.100 | fabG [ECH74115_1472] | -
3-hydroxyacyl-[acyl-carrier-protein] dehydratase (n-C8:0) | (R)-3-Hydroxyoctanoyl-[acyl-carrier protein] → H2O + Trans-Oct-2-enoyl-[acyl-carrier protein] | cytosol | 2.3.1.85, 4.2.1.58, 2.3.1.86, 4.2.1.61, 4.2.1.59, 2.3.1.- | fabA [ECH74115_1118] or fabZ [ECH74115_0190] | -
Enoyl-[acyl-carrier-protein] reductase (NADH) (n-C8:0) | H+ + NADH + Trans-Oct-2-enoyl-[acyl-carrier protein] → NAD+ + Octanoyl-ACP (n-C8:0ACP) | cytosol | 2.3.1.- | fabI [ECH74115_1925] | -
3-oxoacyl-[acyl-carrier-protein] synthase (n-C10:0) | H+ + Malonyl-[acyl-carrier protein] + Octanoyl-ACP (n-C8:0ACP) → 3-Oxodecanoyl-[acyl-carrier protein] + Acyl carrier protein + CO2 | cytosol | 2.3.1.86 | fabB [ECH74115_3464] or fabF [ECH74115_1474] | -
3-oxoacyl-[acyl-carrier-protein] reductase (n-C10:0) | 3-Oxodecanoyl-[acyl-carrier protein] + H+ + NADPH ⇌ (R)-3-Hydroxydecanoyl-[acyl-carrier protein] + NADP+ | cytosol | 2.3.1.86, 2.3.1.-, 2.3.1.85, 1.1.1.100 | fabG [ECH74115_1472] | -
3-hydroxyacyl-[acyl-carrier-protein] dehydratase (n-C10:0) | (R)-3-Hydroxydecanoyl-[acyl-carrier protein] → H2O + Trans-Dec-2-enoyl-[acyl-carrier protein] | cytosol | 2.3.1.85, 4.2.1.58, 4.2.1.60, 2.3.1.86, 4.2.1.61, 4.2.1.59, 2.3.1.- | fabA [ECH74115_1118] or fabZ [ECH74115_0190] | -
Enoyl-[acyl-carrier-protein] reductase (NADH) (n-C10:0) | H+ + NADH + Trans-Dec-2-enoyl-[acyl-carrier protein] → Decanoyl-ACP (n-C10:0ACP) + NAD+ | cytosol | 2.3.1.- | fabI [ECH74115_1925] | -
3-oxoacyl-[acyl-carrier-protein] synthase (n-C12:0) | Decanoyl-ACP (n-C10:0ACP) + H+ + Malonyl-[acyl-carrier protein] → 3-Oxododecanoyl-[acyl-carrier protein] + Acyl carrier protein + CO2 | cytosol | 2.3.1.86 | fabF [ECH74115_1474] or fabB [ECH74115_3464] | -
3-oxoacyl-[acyl-carrier-protein] reductase (n-C12:0) | 3-Oxododecanoyl-[acyl-carrier protein] + H+ + NADPH ⇌ (R)-3-Hydroxydodecanoyl-[acyl-carrier protein] + NADP+ | cytosol | 2.3.1.86, 2.3.1.-, 2.3.1.85, 1.1.1.100 | fabG [ECH74115_1472] | -
3-hydroxyacyl-[acyl-carrier-protein] dehydratase (n-C12:0) | (R)-3-Hydroxydodecanoyl-[acyl-carrier protein] → H2O + Trans-Dodec-2-enoyl-[acyl-carrier protein] | cytosol | 2.3.1.85, 4.2.1.58, 4.2.1.60, 2.3.1.86, 4.2.1.61, 4.2.1.59, 2.3.1.- | fabZ [ECH74115_0190] or fabA [ECH74115_1118] | -
Enoyl-[acyl-carrier-protein] reductase (NADH) (n-C12:0) | H+ + NADH + Trans-Dodec-2-enoyl-[acyl-carrier protein] → Dodecanoyl-ACP (n-C12:0ACP) + NAD+ | cytosol | 2.3.1.- | fabI [ECH74115_1925] | -
3-oxoacyl-[acyl-carrier-protein] synthase (n-C14:0) | Dodecanoyl-ACP (n-C12:0ACP) + H+ + Malonyl-[acyl-carrier protein] → 3-Oxotetradecanoyl-[acyl-carrier protein] + Acyl carrier protein + CO2 | cytosol | 2.3.1.86 | fabB [ECH74115_3464] or fabF [ECH74115_1474] | -
3-oxoacyl-[acyl-carrier-protein] reductase (n-C14:0) | 3-Oxotetradecanoyl-[acyl-carrier protein] + H+ + NADPH ⇌ (R)-3-Hydroxytetradecanoyl-[acyl-carrier protein] + NADP+ | cytosol | 2.3.1.86, 2.3.1.-, 2.3.1.85, 1.1.1.100 | fabG [ECH74115_1472] | -
3-hydroxyacyl-[acyl-carrier-protein] dehydratase (n-C14:0) | (R)-3-Hydroxytetradecanoyl-[acyl-carrier protein] → H2O + Trans-Tetradec-2-enoyl-[acyl-carrier protein] | cytosol | 2.3.1.85, 2.3.1.86, 4.2.1.61, 4.2.1.59, 2.3.1.- | fabA [ECH74115_1118] or fabZ [ECH74115_0190] | -
Enoyl-[acyl-carrier-protein] reductase (NADPH) (n-C14:0) | H+ + NADPH + Trans-Tetradec-2-enoyl-[acyl-carrier protein] → Myristoyl-ACP (n-C14:0ACP) + NADP+ | cytosol | 2.3.1.86 | fabI [ECH74115_1925] | -
3-oxoacyl-[acyl-carrier-protein] synthase (n-C16:0) | H+ + Malonyl-[acyl-carrier protein] + Myristoyl-ACP (n-C14:0ACP) → 3-Oxohexadecanoyl-[acyl-carrier protein] + Acyl carrier protein + CO2 | cytosol | 2.3.1.86 | fabB [ECH74115_3464] or fabF [ECH74115_1474] | -
3-oxoacyl-[acyl-carrier-protein] reductase (n-C16:0) | 3-Oxohexadecanoyl-[acyl-carrier protein] + H+ + NADPH ⇌ R-3-hydroxypalmitoyl-[acyl-carrier protein] + NADP+ | cytosol | 2.3.1.86, 2.3.1.-, 2.3.1.85, 1.1.1.100 | fabG [ECH74115_1472] | -
3-hydroxyacyl-[acyl-carrier-protein] dehydratase (n-C16:0) | R-3-hydroxypalmitoyl-[acyl-carrier protein] → H2O + Trans-Hexadec-2-enoyl-[acyl-carrier protein] | cytosol | 2.3.1.85, 2.3.1.86, 4.2.1.61, 4.2.1.59, 2.3.1.- | fabA [ECH74115_1118] or fabZ [ECH74115_0190] | -
Enoyl-[acyl-carrier-protein] reductase (NADH) (n-C16:0) | H+ + NADH + Trans-Hexadec-2-enoyl-[acyl-carrier protein] → NAD+ + Palmitoyl-ACP (n-C16:0ACP) | cytosol | 1.3.1.9 | fabI [ECH74115_1925] | -
3-oxoacyl-[acyl-carrier-protein] synthase (n-C18:0) | H+ + Malonyl-[acyl-carrier protein] + Palmitoyl-ACP (n-C16:0ACP) → 3-Oxooctadecanoyl-[acyl-carrier protein] + Acyl carrier protein + CO2 | cytosol | 2.3.1.41 | fabF [ECH74115_1474] or fabB [ECH74115_3464] | -
3-oxoacyl-[acyl-carrier-protein] reductase (n-C18:0) | 3-Oxooctadecanoyl-[acyl-carrier protein] + H+ + NADPH ⇌ (R)-3-Hydroxyoctadecanoyl-[acyl-carrier protein] + NADP+ | cytosol | 1.1.1.100 | fabG [ECH74115_1472] | -
3-hydroxyacyl-[acyl-carrier-protein] dehydratase (n-C18:0) | (R)-3-Hydroxyoctadecanoyl-[acyl-carrier protein] → H2O + Trans-octadec-2-enoyl-[acyl-carrier protein] | cytosol | 4.2.1.61, 4.2.1.-, 2.3.1.- | fabA [ECH74115_1118] or fabZ [ECH74115_0190] | -
Enoyl-[acyl-carrier-protein] reductase (NADH) (n-C18:0) | H+ + NADH + Trans-octadec-2-enoyl-[acyl-carrier protein] → NAD+ + Octadecanoyl-ACP (n-C18:0ACP) | cytosol | 1.3.1.9 | fabI [ECH74115_1925] | -
Enoyl-[acyl-carrier-protein] reductase (NADPH) (n-C18:0) | H+ + NADPH + Trans-octadec-2-enoyl-[acyl-carrier protein] → NADP+ + Octadecanoyl-ACP (n-C18:0ACP) | cytosol | 1.3.1.10 | fabI [ECH74115_1925] | -
Acyl-[acyl-carrier-protein] synthetase (n-C14:0) | Acyl carrier protein + ATP + Tetradecanoate (n-C14:0) → AMP + Myristoyl-ACP (n-C14:0ACP) + Diphosphate | cytosol | 6.2.1.20 | aas [ECH74115_4103] and acpP [ECH74115_1473] | -
Fatty-acyl-ACP hydrolase | H2O + Myristoyl-ACP (n-C14:0ACP) → Acyl carrier protein + H+ + Tetradecanoate (n-C14:0) | cytosol | 3.1.2.14 | acpH [ECH74115_0484] | -
Acyl-[acyl-carrier-protein] synthetase  (n-C14:1) | Acyl carrier protein + ATP + Tetradecenoate (n-C14:1) → AMP + Diphosphate + Cis-tetradec-7-enoyl-[acyl-carrier protein] (n-C14:1) | cytosol | 6.2.1.20 | aas [ECH74115_4103] and acpP [ECH74115_1473] | -
3-oxoacyl-[acyl-carrier-protein] synthase (n-C16:1) | H+ + Malonyl-[acyl-carrier protein] + Cis-tetradec-7-enoyl-[acyl-carrier protein] (n-C14:1) → 3-oxo-cis-palm-9-eoyl-[acyl-carrier protein] + Acyl carrier protein + CO2 | cytosol | 2.3.1.41 | fabB [ECH74115_3464] | -
3-oxoacyl-[acyl-carrier-protein] reductase (n-C16:1) | 3-oxo-cis-palm-9-eoyl-[acyl-carrier protein] + H+ + NADPH → (R)-3-hydroxy-cis-palm-9-eoyl-[acyl-carrier protein] + NADP+ | cytosol | 1.1.1.100 | fabG [ECH74115_1472] | -
3-hydroxyacyl-[acyl-carrier-protein] dehydratase (n-C16:1) | (R)-3-hydroxy-cis-palm-9-eoyl-[acyl-carrier protein] → H2O + Trans-3-cis-9-palmitoleoyl-[acyl-carrier protein] | cytosol | 4.2.1.61 | fabZ [ECH74115_0190] or fabA [ECH74115_1118] | -
Enoyl-[acyl-carrier-protein] reductase (NADH) (n-C16:1) | H+ + NADH + Trans-3-cis-9-palmitoleoyl-[acyl-carrier protein] → Cis-hexadec-9-enoyl-[acyl-carrier protein] (n-C16:1) + NAD+ | cytosol | 1.3.1.9 | fabI [ECH74115_1925] | -
3-oxoacyl-[acyl-carrier-protein] synthase (n-C18:1) | H+ + Cis-hexadec-9-enoyl-[acyl-carrier protein] (n-C16:1) + Malonyl-[acyl-carrier protein] → 3-oxo-cis-vacc-11-enoyl-[acyl-carrier protein] + Acyl carrier protein + CO2 | cytosol | 2.3.1.179 | fabF [ECH74115_1474] | -
3-oxoacyl-[acyl-carrier-protein] reductase (n-C18:1) | 3-oxo-cis-vacc-11-enoyl-[acyl-carrier protein] + H+ + NADPH → (R)-3-hydroxy-cis-vacc-11-enoyl-[acyl-carrier protein] + NADP+ | cytosol | 1.1.1.100 | fabG [ECH74115_1472] | -
3-hydroxyacyl-[acyl-carrier-protein] dehydratase (n-C18:1) | (R)-3-hydroxy-cis-vacc-11-enoyl-[acyl-carrier protein] → H2O + Trans-3-cis-11-vacceoyl-[acyl-carrier protein] | cytosol | 4.2.1.61 | fabA [ECH74115_1118] or fabZ [ECH74115_0190] | -
Enoyl-[acyl-carrier-protein] reductase (NADH) (n-C18:1) | H+ + NADH + Trans-3-cis-11-vacceoyl-[acyl-carrier protein] → NAD+ + Cis-octadec-11-enoyl-[acyl-carrier protein] (n-C18:1) | cytosol | 1.3.1.9 | fabI [ECH74115_1925] | -
Enoyl-[acyl-carrier-protein] reductase (NADPH) (n-C18:1) | H+ + NADPH + Trans-3-cis-11-vacceoyl-[acyl-carrier protein] → NADP+ + Cis-octadec-11-enoyl-[acyl-carrier protein] (n-C18:1) | cytosol | 1.3.1.10 | fabI [ECH74115_1925] | -
Acyl-[acyl-carrier-protein] synthetase  (n-C16:0) | Acyl carrier protein + ATP + Hexadecanoate (n-C16:0) → AMP + Palmitoyl-ACP (n-C16:0ACP) + Diphosphate | cytosol | 6.2.1.20 | aas [ECH74115_4103] and acpP [ECH74115_1473] | -
Fatty-acyl-ACP hydrolase | H2O + Palmitoyl-ACP (n-C16:0ACP) → Acyl carrier protein + H+ + Hexadecanoate (n-C16:0) | cytosol | 3.1.2.14 | acpH [ECH74115_0484] | -
Acyl-[acyl-carrier-protein] synthetase  (n-C16:1) | Acyl carrier protein + ATP + Hexadecenoate (n-C16:1) → AMP + Cis-hexadec-9-enoyl-[acyl-carrier protein] (n-C16:1) + Diphosphate | cytosol | - | aas [ECH74115_4103] and acpP [ECH74115_1473] | -
Fatty-acyl-ACP hydrolase | H2O + Cis-hexadec-9-enoyl-[acyl-carrier protein] (n-C16:1) → Acyl carrier protein + H+ + Hexadecenoate (n-C16:1) | cytosol | 3.1.2.14 | acpH [ECH74115_0484] | -
Acyl-[acyl-carrier-protein] synthetase  (n-C18:1) | Acyl carrier protein + ATP + Octadecenoate (n-C18:1) → AMP + Cis-octadec-11-enoyl-[acyl-carrier protein] (n-C18:1) + Diphosphate | cytosol | - | aas [ECH74115_4103] and acpP [ECH74115_1473] | -
Acyl-[acyl-carrier-protein] synthetase  (n-C18:0) | Acyl carrier protein + ATP + Octadecanoate (n-C18:0) → AMP + Octadecanoyl-ACP (n-C18:0ACP) + Diphosphate | cytosol | 6.2.1.20 | aas [ECH74115_4103] and acpP [ECH74115_1473] | -
Acyl-[acyl-carrier-protein] synthetase  (n-C12:0) | Acyl carrier protein + ATP + Dodecanoate (n-C12:0) → AMP + Dodecanoyl-ACP (n-C12:0ACP) + Diphosphate | cytosol | 6.2.1. | aas [ECH74115_4103] and acpP [ECH74115_1473] | -
Fatty-acyl-ACP hydrolase | Dodecanoyl-ACP (n-C12:0ACP) + H2O → Acyl carrier protein + Dodecanoate (n-C12:0) + H+ | cytosol | 3.1.2.21 | acpH [ECH74115_0484] | -
Acyl-[acyl-carrier-protein] synthetase  (n-C10:0) | Acyl carrier protein + ATP + Decanoate (n-C10:0) → AMP + Decanoyl-ACP (n-C10:0ACP) + Diphosphate | cytosol | 6.2.1.20 | aas [ECH74115_4103] and acpP [ECH74115_1473] | -
Fatty-acyl-ACP hydrolase | Decanoyl-ACP (n-C10:0ACP) + H2O → Acyl carrier protein + Decanoate (n-C10:0) + H+ | cytosol | 3.1.2.21 | acpH [ECH74115_0484] | -
Acyl-[acyl-carrier-protein] synthetase  (n-C8:0) | Acyl carrier protein + ATP + Octanoate (n-C8:0) → AMP + Octanoyl-ACP (n-C8:0ACP) + Diphosphate | cytosol | 6.2.1. | aas [ECH74115_4103] and acpP [ECH74115_1473] | -
Fatty-acyl-ACP hydrolase | H2O + Octanoyl-ACP (n-C8:0ACP) → Acyl carrier protein + H+ + Octanoate (n-C8:0) | cytosol | 3.1.2.21 | acpH [ECH74115_0484] | -
Enoyl-[acyl-carrier-protein] reductase (NADPH) (n-C16:1) | H+ + NADPH + Trans-3-cis-9-palmitoleoyl-[acyl-carrier protein] → Cis-hexadec-9-enoyl-[acyl-carrier protein] (n-C16:1) + NADP+ | cytosol | 1.3.1.10 | fabI [ECH74115_1925] | -
Fatty-acyl-ACP hydrolase | H2O + Cis-tetradec-7-enoyl-[acyl-carrier protein] (n-C14:1) → Acyl carrier protein + H+ + Tetradecenoate (n-C14:1) | cytosol | 3.1.2.14 | acpH [ECH74115_0484] | -
Enoyl-[acyl-carrier-protein] reductase (NADPH) (n-C16:0) | H+ + NADPH + Trans-Hexadec-2-enoyl-[acyl-carrier protein] → NADP+ + Palmitoyl-ACP (n-C16:0ACP) | cytosol | 1.3.1.10 | fabI [ECH74115_1925] | -
Enoyl-[acyl-carrier-protein] reductase (NADH) (n-C14:0) | H+ + NADH + Trans-Tetradec-2-enoyl-[acyl-carrier protein] → Myristoyl-ACP (n-C14:0ACP) + NAD+ | cytosol | 2.3.1.- | fabI [ECH74115_1925] | -
Enoyl-[acyl-carrier-protein] reductase (NADPH) (n-C12:0) | H+ + NADPH + Trans-Dodec-2-enoyl-[acyl-carrier protein] → Dodecanoyl-ACP (n-C12:0ACP) + NADP+ | cytosol | 2.3.1.86 | fabI [ECH74115_1925] | -
Enoyl-[acyl-carrier-protein] reductase (NADPH) (n-C10:0) | H+ + NADPH + Trans-Dec-2-enoyl-[acyl-carrier protein] → Decanoyl-ACP (n-C10:0ACP) + NADP+ | cytosol | 2.3.1.86 | fabI [ECH74115_1925] | -
Trans-2-decenoyl-ACP isomerase | Trans-Dec-2-enoyl-[acyl-carrier protein] ⇌ Cis-dec-3-enoyl-[acyl-carrier protein] (n-C10:1) | cytosol | - | fabA [ECH74115_1118] | -
3-oxoacyl-[acyl-carrier-protein] synthase (n-C12:1) | Cis-dec-3-enoyl-[acyl-carrier protein] (n-C10:1) + H+ + Malonyl-[acyl-carrier protein] → 3-oxo-cis-dodec-5-enoyl-[acyl-carrier protein] + Acyl carrier protein + CO2 | cytosol | 2.3.1.41 | fabB [ECH74115_3464] | -
3-oxoacyl-[acyl-carrier-protein] reductase (n-C12:1) | 3-oxo-cis-dodec-5-enoyl-[acyl-carrier protein] + H+ + NADPH → (R)-3-hydroxy-cis-dodec-5-enoyl-[acyl-carrier protein] + NADP+ | cytosol | 1.1.1.100 | fabG [ECH74115_1472] | -
3-hydroxyacyl-[acyl-carrier-protein] dehydratase (n-C12:1) | (R)-3-hydroxy-cis-dodec-5-enoyl-[acyl-carrier protein] → H2O + Trans-3-cis-5-dodecenoyl-[acyl-carrier protein] | cytosol | 4.2.1.61 | fabZ [ECH74115_0190] or fabA [ECH74115_1118] | -
Enoyl-[acyl-carrier-protein] reductase (NADH) (n-C12:1) | H+ + NADH + Trans-3-cis-5-dodecenoyl-[acyl-carrier protein] → Cis-dodec-5-enoyl-[acyl-carrier protein] (n-C12:1) + NAD+ | cytosol | 1.3.1.9 | fabI [ECH74115_1925] | -
3-oxoacyl-[acyl-carrier-protein] synthase (n-C14:1) | Cis-dodec-5-enoyl-[acyl-carrier protein] (n-C12:1) + H+ + Malonyl-[acyl-carrier protein] → 3-oxo-cis-myristol-7-eoyl-[acyl-carrier protein] + Acyl carrier protein + CO2 | cytosol | 2.3.1.41 | fabB [ECH74115_3464] | -
3-oxoacyl-[acyl-carrier-protein] reductase (n-C14:1) | 3-oxo-cis-myristol-7-eoyl-[acyl-carrier protein] + H+ + NADPH → (R)-3-hydroxy-cis-myristol-7-eoyl-[acyl-carrier protein] + NADP+ | cytosol | 1.1.1.100 | fabG [ECH74115_1472] | -
3-hydroxyacyl-[acyl-carrier-protein] dehydratase (n-C14:1) | (R)-3-hydroxy-cis-myristol-7-eoyl-[acyl-carrier protein] → H2O + Trans-3-cis-7-myristoleoyl-[acyl-carrier protein] | cytosol | 4.2.1.61 | fabA [ECH74115_1118] or fabZ [ECH74115_0190] | -
Enoyl-[acyl-carrier-protein] reductase (NADH) (n-C14:1) | H+ + NADH + Trans-3-cis-7-myristoleoyl-[acyl-carrier protein] → NAD+ + Cis-tetradec-7-enoyl-[acyl-carrier protein] (n-C14:1) | cytosol | 1.3.1.9 | fabI [ECH74115_1925] | -
Enoyl-[acyl-carrier-protein] reductase (NADPH) (n-C14:1) | H+ + NADPH + Trans-3-cis-7-myristoleoyl-[acyl-carrier protein] → NADP+ + Cis-tetradec-7-enoyl-[acyl-carrier protein] (n-C14:1) | cytosol | 1.3.1.10 | fabI [ECH74115_1925] | -
Enoyl-[acyl-carrier-protein] reductase (NADPH) (n-C12:1) | H+ + NADPH + Trans-3-cis-5-dodecenoyl-[acyl-carrier protein] → Cis-dodec-5-enoyl-[acyl-carrier protein] (n-C12:1) + NADP+ | cytosol | 1.3.1.10 | fabI [ECH74115_1925] | -
Enoyl-[acyl-carrier-protein] reductase (NADPH) (n-C8:0) | H+ + NADPH + Trans-Oct-2-enoyl-[acyl-carrier protein] → NADP+ + Octanoyl-ACP (n-C8:0ACP) | cytosol | 2.3.1.86 | fabI [ECH74115_1925] | -
Enoyl-[acyl-carrier-protein] reductase (NADPH) (n-C6:0) | H+ + NADPH + Trans-Hex-2-enoyl-[acyl-carrier protein] → Hexanoyl-ACP (n-C6:0ACP) + NADP+ | cytosol | 2.3.1.86 | fabI [ECH74115_1925] | -
Enoyl-[acyl-carrier-protein] reductase (NADPH) (n-C4:0) | But-2-enoyl-[acyl-carrier protein] + H+ + NADPH → Butyryl-ACP (n-C4:0ACP) + NADP+ | cytosol | 2.3.1.86 | fabI [ECH74115_1925] | -
D-alanine-D-alanine ligase (reversible) | 2 D-Alanine + ATP ⇌ ADP + D-Alanyl-D-alanine + H+ + Phosphate | cytosol | 6.3.2.4 | ddlA [ECH74115_0453] or ddlB [ECH74115_0100] | -
UDP-N-acetylmuramoyl-L-alanyl-D-glutamyl-meso-2,6-diaminopimeloyl-D-alanyl-D-alanine synthetase | D-Alanyl-D-alanine + ATP + UDP-N-acetylmuramoyl-L-alanyl-D-gamma-glutamyl-meso-2,6-diaminopimelate → ADP + H+ + Phosphate + UDP-N-acetylmuramoyl-L-alanyl-D-glutamyl-meso-2,6-diaminopimeloyl-D-alanyl-D-alanine | cytosol | 6.3.2.10 | murF [ECH74115_0094] | -
Phospho-N-acetylmuramoyl-pentapeptide-transferase (meso-2,6-diaminopimelate) | Undecaprenyl phosphate + UDP-N-acetylmuramoyl-L-alanyl-D-glutamyl-meso-2,6-diaminopimeloyl-D-alanyl-D-alanine → Undecaprenyl-diphospho-N-acetylmuramoyl-L-alanyl-D-glutamyl-meso-2,6-diaminopimeloyl-D-alanyl-D-alanine + UMP | cytosol | 2.7.8.13 | mraY [ECH74115_0095] | -
UDP-N-acetylglucosamine-N-acetylmuramyl-(pentapeptide)pyrophosphoryl-undecaprenol N-acetylglucosamine transferase | UDP-N-acetyl-D-glucosamine + Undecaprenyl-diphospho-N-acetylmuramoyl-L-alanyl-D-glutamyl-meso-2,6-diaminopimeloyl-D-alanyl-D-alanine → H+ + Undecaprenyl-diphospho-N-acetylmuramoyl-(N-acetylglucosamine)-L-ala-D-glu-meso-2,6-diaminopimeloyl-D-ala-D-ala + UDP | cytosol | 2.4.1.227 | murG [ECH74115_0098] | -
Ethanolamine ammonia-lyase | Ethanolamine → Acetaldehyde + Ammonium | cytosol | 4.3.1.7 | eutC [ECH74115_3670] and eutB [ECH74115_3671] | -
Fatty-acid-CoA ligase (decanoate transport via vectoral Co-A coupling) | ATP [cytosol] + CoA [cytosol] + Decanoate (n-C10:0) [periplasm] + H+ [periplasm] → AMP [cytosol] + Decanoyl-CoA (n-C10:0CoA) [cytosol] + H+ [cytosol] + Diphosphate [cytosol] | several | - | fadD [ECH74115_2532] | -
Fatty-acid-CoA thioesterase (decanoate) | Decanoyl-CoA (n-C10:0CoA) + H2O → CoA + Decanoate (n-C10:0) + H+ | cytosol | 3.1.2.2 | tesB [ECH74115_0541] | -
Fatty-acid-CoA ligase (dodecanoate transport via vectoral Co-A coupling) | ATP [cytosol] + CoA [cytosol] + Dodecanoate (n-C12:0) [periplasm] + H+ [periplasm] → AMP [cytosol] + Dodecanoyl-CoA (n-C12:0CoA) [cytosol] + H+ [cytosol] + Diphosphate [cytosol] | several | - | fadD [ECH74115_2532] | -
Fatty-acid-CoA thioesterase (dodecanoate) | Dodecanoyl-CoA (n-C12:0CoA) + H2O → CoA + Dodecanoate (n-C12:0) + H+ | cytosol | 3.1.2.2 | tesB [ECH74115_0541] | -
Fatty-acid-CoA ligase (tetradecanoate transport via vectoral Co-A coupling) | ATP [cytosol] + CoA [cytosol] + H+ [periplasm] + Tetradecanoate (n-C14:0) [periplasm] → AMP [cytosol] + H+ [cytosol] + Diphosphate [cytosol] + Tetradecanoyl-CoA (n-C14:0CoA) [cytosol] | several | - | fadD [ECH74115_2532] | -
Fatty-acid-CoA thioesterase (tetradecanoate) | H2O + Tetradecanoyl-CoA (n-C14:0CoA) → CoA + H+ + Tetradecanoate (n-C14:0) | cytosol | 3.1.2.2 | tesB [ECH74115_0541] | -
Fatty-acid-CoA ligase (tetradecenoate transport via vectoral Co-A coupling) | ATP [cytosol] + CoA [cytosol] + H+ [periplasm] + Tetradecenoate (n-C14:1) [periplasm] → AMP [cytosol] + H+ [cytosol] + Diphosphate [cytosol] + Tetradecenoyl-CoA (n-C14:1CoA) [cytosol] | several | - | fadD [ECH74115_2532] | -
Fatty-acid-CoA thioesterase (tetradecenoate) | H2O + Tetradecenoyl-CoA (n-C14:1CoA) → CoA + H+ + Tetradecenoate (n-C14:1) | cytosol | - | tesB [ECH74115_0541] | -
Fatty-acid-CoA ligase (hexadecanoate transport via vectoral Co-A coupling) | ATP [cytosol] + CoA [cytosol] + H+ [periplasm] + Hexadecanoate (n-C16:0) [periplasm] → AMP [cytosol] + H+ [cytosol] + Palmitoyl-CoA (n-C16:0CoA) [cytosol] + Diphosphate [cytosol] | several | - | fadD [ECH74115_2532] | -
Fatty-acid-CoA thioesterase (hexadecanoate) | H2O + Palmitoyl-CoA (n-C16:0CoA) → CoA + H+ + Hexadecanoate (n-C16:0) | cytosol | 3.1.2.22, 3.1.2.2 | tesB [ECH74115_0541] | -
Fatty-acid-CoA ligase (hexadecenoate transport via vectoral Co-A coupling) | ATP [cytosol] + CoA [cytosol] + H+ [periplasm] + Hexadecenoate (n-C16:1) [periplasm] → AMP [cytosol] + H+ [cytosol] + Hexadecenoyl-CoA (n-C16:1CoA) [cytosol] + Diphosphate [cytosol] | several | - | fadD [ECH74115_2532] | -
Fatty-acid-CoA thioesterase (hexadecenoate) | H2O + Hexadecenoyl-CoA (n-C16:1CoA) → CoA + H+ + Hexadecenoate (n-C16:1) | cytosol | - | tesB [ECH74115_0541] | -
Fatty-acid-CoA ligase (octadecanoate transport via vectoral Co-A coupling) | ATP [cytosol] + CoA [cytosol] + H+ [periplasm] + Octadecanoate (n-C18:0) [periplasm] → AMP [cytosol] + H+ [cytosol] + Diphosphate [cytosol] + Stearoyl-CoA (n-C18:0CoA) [cytosol] | several | - | fadD [ECH74115_2532] | -
Fatty-acid-CoA thioesterase (octadecanoate) | H2O + Stearoyl-CoA (n-C18:0CoA) → CoA + H+ + Octadecanoate (n-C18:0) | cytosol | 3.1.2.2 | tesB [ECH74115_0541] | -
Fatty-acid-CoA ligase (octadecenoate transport via vectoral Co-A coupling) | ATP [cytosol] + CoA [cytosol] + H+ [periplasm] + Octadecenoate (n-C18:1) [periplasm] → AMP [cytosol] + H+ [cytosol] + Octadecenoyl-CoA (n-C18:1CoA) [cytosol] + Diphosphate [cytosol] | several | - | fadD [ECH74115_2532] | -
Fatty-acid-CoA thioesterase (octadecenoate) | H2O + Octadecenoyl-CoA (n-C18:1CoA) → CoA + H+ + Octadecenoate (n-C18:1) | cytosol | - | tesB [ECH74115_0541] | -
Fatty-acid-CoA ligase (hexanoate transport via vectoral Co-A coupling) | ATP [cytosol] + CoA [cytosol] + H+ [periplasm] + Hexanoate (n-C6:0) [periplasm] → AMP [cytosol] + H+ [cytosol] + Hexanoyl-CoA (n-C6:0CoA) [cytosol] + Diphosphate [cytosol] | several | - | fadD [ECH74115_2532] | -
Fatty-acid-CoA thioesterase (hexanoate) | H2O + Hexanoyl-CoA (n-C6:0CoA) → CoA + H+ + Hexanoate (n-C6:0) | cytosol | - | tesB [ECH74115_0541] | -
Fatty-acid-CoA ligase (octanoate transport via vectoral Co-A coupling) | ATP [cytosol] + CoA [cytosol] + H+ [periplasm] + Octanoate (n-C8:0) [periplasm] → AMP [cytosol] + H+ [cytosol] + Octanoyl-CoA (n-C8:0CoA) [cytosol] + Diphosphate [cytosol] | several | - | fadD [ECH74115_2532] | -
Fatty-acid-CoA thioesterase (octanoate) | H2O + Octanoyl-CoA (n-C8:0CoA) → CoA + H+ + Octanoate (n-C8:0) | cytosol | - | tesB [ECH74115_0541] | -
Glucosamine-1-phosphate N-acetyltransferase | Acetyl-CoA + D-Glucosamine 1-phosphate → N-Acetyl-D-glucosamine 1-phosphate + CoA + H+ | cytosol | 2.3.1.4, 2.3.1.157 | glmU [ECH74115_5166] | -
UDP-N-acetylglucosamine diphosphorylase | N-Acetyl-D-glucosamine 1-phosphate + H+ + UTP → Diphosphate + UDP-N-acetyl-D-glucosamine | cytosol | 2.7.7.23 | glmU [ECH74115_5166] | -
UDP-N-acetylglucosamine:undecaprenylphosphate N-acetylglucosamine -1-phosphate transferase | UDP-N-acetyl-D-glucosamine + Undecaprenyl phosphate → UMP + Undecaprenyl diphospho N-acetyl-glucosamine | cytosol | - | wecA [ECH74115_5217] | -
UDP-N-acetyl-D-mannosaminuronic acid transferase | UDP-N-acetyl-D-mannosaminouronate + Undecaprenyl diphospho N-acetyl-glucosamine → H+ + UDP + Undecaprenyl-diphospho-N-acetylglucosamine-N-acetylmannosaminuronate | cytosol | 2.4.1.180 | ECH74115_5228 | -
DTDP-N-4-acetamido-4,6-dideoxy-D-galactose transferase | DTDP-4-acetamido-4,6-dideoxy-D-galactose + Undecaprenyl-diphospho-N-acetylglucosamine-N-acetylmannosaminuronate → DTDP + H+ + Undecaprenyl-diphospho N-acetylglucosamine-N-acetylmannosaminuronate-N-acetamido-4,6-dideoxy-D-galactose | cytosol | 2.4.1.325 | wecF [ECH74115_5226] | -
UDP-N-acetylglucosamine 2-epimerase | UDP-N-acetyl-D-glucosamine ⇌ UDP-N-acetyl-D-mannosamine | cytosol | 5.1.3.14 | ECH74115_5219 | -
UDP-N-acetyl-D-mannosamine oxidoreductase | H2O + 2 NAD+ + UDP-N-acetyl-D-mannosamine → 3 H+ + 2 NADH + UDP-N-acetyl-D-mannosaminouronate | cytosol | 1.1.1.336 | wecC [ECH74115_5220] | -
UDP-N-acetylglucosamine 1-carboxyvinyltransferase | Phosphoenolpyruvate + UDP-N-acetyl-D-glucosamine → Phosphate + UDP-N-acetyl-3-O-(1-carboxyvinyl)-D-glucosamine | cytosol | 2.5.1.7 | murA [ECH74115_4511] | -
UDP-N-acetylenolpyruvoylglucosamine reductase | H+ + NADPH + UDP-N-acetyl-3-O-(1-carboxyvinyl)-D-glucosamine → NADP+ + UDP-N-acetylmuramate | cytosol | 1.3.1.98 | murB [ECH74115_5437] | -
UDP-N-acetylmuramoyl-L-alanine synthetase | L-Alanine + ATP + UDP-N-acetylmuramate → ADP + H+ + Phosphate + UDP-N-acetylmuramoyl-L-alanine | cytosol | 6.3.2.8 | murC [ECH74115_0099] | -
UDP-N-acetylmuramoyl-L-alanyl-D-glutamate synthetase | ATP + D-Glutamate + UDP-N-acetylmuramoyl-L-alanine → ADP + H+ + Phosphate + UDP-N-acetylmuramoyl-L-alanyl-D-glutamate | cytosol | 6.3.2.9 | murD [ECH74115_0096] | -
UDP-N-acetylmuramoyl-L-alanyl-D-glutamyl-meso-2,6-diaminopimelate synthetase | Meso-2,6-Diaminoheptanedioate + ATP + UDP-N-acetylmuramoyl-L-alanyl-D-glutamate → ADP + H+ + Phosphate + UDP-N-acetylmuramoyl-L-alanyl-D-gamma-glutamyl-meso-2,6-diaminopimelate | cytosol | 6.3.2.13 | murE [ECH74115_0093] | -
Glucose-1-phosphate thymidylyltransferase | DTTP + D-Glucose 1-phosphate + H+ → DTDPglucose + Diphosphate | cytosol | 2.7.7.24 | rfbA1 [ECH74115_5222] | -
DTDPglucose 4,6-dehydratase | DTDPglucose → DTDP-4-dehydro-6-deoxy-D-glucose + H2O | cytosol | 4.2.1.46 | rfbB2 [ECH74115_5221] | -
DTDP-4-amino-4,6-dideoxy-D-glucose transaminase | DTDP-4-dehydro-6-deoxy-D-glucose + L-Glutamate → 2-Oxoglutarate + DTDP-4-amino-4,6-dideoxy-D-galactose | cytosol | 2.6.1.59 | wecE [ECH74115_5224] | -
DTDP-4-amino-4,6-dideoxy-D-glucose acetyltransferase | Acetyl-CoA + DTDP-4-amino-4,6-dideoxy-D-galactose → CoA + DTDP-4-acetamido-4,6-dideoxy-D-galactose + H+ | cytosol | 2.3.1.210 | wecD [ECH74115_5223] | -
UTP-glucose-1-phosphate uridylyltransferase (irreversible) | D-Glucose 1-phosphate + H+ + UTP → Diphosphate + UDPglucose | cytosol | 2.7.7.9, 2.7.7.64 | galU [ECH74115_1721] | -
UDPglucose 6-dehydrogenase | H2O + 2 NAD+ + UDPglucose → 3 H+ + 2 NADH + UDP-D-glucuronate | cytosol | 1.1.1.22 | ugd [ECH74115_2961] | -
Glutamine-fructose-6-phosphate transaminase | D-Fructose 6-phosphate + L-Glutamine → D-Glucosamine 6-phosphate + L-Glutamate | cytosol | 2.6.1.16 | glmS [ECH74115_5165] | -
Phosphoglucosamine mutase | D-Glucosamine 1-phosphate ⇌ D-Glucosamine 6-phosphate | cytosol | 5.4.2.10 | glmM [ECH74115_4498] | -
Glutamate racemase | D-Glutamate ⇌ L-Glutamate | cytosol | 5.1.1.3 | murI [ECH74115_5431] | -
Myo-inositol 1-phosphatase | H2O + 1D-myo-Inositol 1-phosphate → Myo-Inositol + Phosphate | cytosol | 3.1.3.25 | suhB [ECH74115_3765] | -
Undecaprenyl-diphosphatase | H2O + Undecaprenyl diphosphate → H+ + Phosphate + Undecaprenyl phosphate | cytosol | - | ECH74115_0994 or pgpB [ECH74115_1912] or bacA [ECH74115_4369] | -
Undecaprenyl phosphate 4-amino-4-deoxy L-arabinose synthase | Undecaprenyl phosphate + Uridine 5''-diphospho-{beta}-4-deoxy-4-amino-L-arabinose → Undecaprenyl phosphate-4-amino-4-deoxy-L-arabinose + UDP | cytosol | - | arnC [ECH74115_3395] | -
Undecaprenyl-diphosphatase (periplasm) | H2O + Undecaprenyl diphosphate → H+ + Phosphate + Undecaprenyl phosphate | periplasm | - | pgpB [ECH74115_1912] or bacA [ECH74115_4369] or ECH74115_0994 | -
GDP-4-dehydro-6-deoxy-D-mannose epimerase | GDP-4-dehydro-6-deoxy-D-mannose → GDP-4-oxo-L-fucose | cytosol | 5 | fcl [ECH74115_2987] | -
GDP-4-oxo-L-fucose reductase | GDP-4-oxo-L-fucose + H+ + NADPH → GDP-L-fucose + NADP+ | cytosol | 1.1.1.271 | fcl [ECH74115_2987] | -
GDP-mannose mannosyl hydrolase | GDP-D-mannose + H2O → GDP + H+ + D-Mannose | cytosol | - | nudD [ECH74115_2986] | -
GDP-mannose phyrophosphatase | GDP-D-mannose + H2O → GMP + 2 H+ + D-Mannose 1-phosphate | cytosol | 3.6.1.-, 3.6.1.21 | ECH74115_3688 | -
Mannose-1-phosphate guanylyltransferase (GDP) | GDP + H+ + D-Mannose 1-phosphate → GDP-D-mannose + Phosphate | cytosol | 2.7.7.22 | cpsB [ECH74115_2984] | -
GDP-D-mannose dehydratase | GDP-D-mannose → GDP-4-dehydro-6-deoxy-D-mannose + H2O | cytosol | 4.2.1.47 | gmd [ECH74115_2988] | -